3,4-Dichloroaniline
KEGG compound C02791

Properties
* Formula: C6H5Cl2N
* Exact mass: 160.9799
* Mol weight: 162.0166

Reactions
* Malonyl-CoA + 3,4-Dichloroaniline <=> CoA + N-(3,4-Dichlorophenyl)-malonamate (R04050, EC 2.3.1.114)

Cross-references
* CAS: 95-76-1
* PubChem: 5742
* ChEBI: 16767
* PDB-CCD: LV5[PDBj]
* 3DMET: B00501
* NIKKAJI: J43.172I
